Hydrogen sulfide biosynthesis in Bordetella petrii (strain ATCC BAA-461 / DSM 12804 / CCUG 43448 / CIP 107267 / Se-1111R)

Class: Sulfur metabolism

Sub-pathway: hydrogen sulfide from sulfite (NADPH route)
Step 1 of 1: Sulfite reductase [NADPH] hemoprotein beta-component, gene cysI (Bpet3049), UniProt A9IT77, EC 1.8.1.2
  hydrogen sulfide + 3 NADP(+) + 3 H2O = sulfite + 3 NADPH + 4 H(+) [RHEA:13801]
  Cofactors: siroheme, [4Fe-4S] cluster
  Function: Component of the sulfite reductase complex that catalyzes the 6-electron reduction of sulfite to sulfide. This is one of several activities required for the biosynthesis of L-cysteine from sulfate.
  Evidence for the pathway: by sequence model
